Pathway figure: SNHG15 is a negative regulator of inflammation by mediating TRAF2 ubiquitination in stroke-induced immunosuppression
Paper: SNHG15 is a negative regulator of inflammation by mediating TRAF2 ubiquitination in stroke-induced immunosuppression. Huiling Sun, et al. J Neuroinflammation. 2022;19:1. PMC8722265, F8
Possible Homo sapiens genes, matched automatically to the figure's text: IL10, ARG1, IL4, STAT6, SNHG15, TRAF2, TLR4
Possible Mus musculus genes, matched automatically to the figure's text: Il10, Arg1, Il4, Stat6, Snhg15, Traf2

Caption: A schematic diagram of SNHG15-based signaling circuit in stroke-induced immunosuppression. Activation of IL-4–JAK-STAT6 signaling pathway contributes to the expression of SNHG15, and SNHG15 uniquely inhibits the K63-linked ubiquitination of TRAF2, thereby attenuating inflammatory responses and promoting M2 macrophage polarization after stroke
